oleoresin sesquiterpene volatiles biosynthesis (MetaCyc pathway; reactions matched in BKMS-react)

1. (2E,6E)-farnesyl diphosphate = (E)-alpha-bisabolene + diphosphate
   enzyme: alpha-bisabolene synthase (EC 4.2.3.38)
   note: natural substrates
   ids: KEGG R08370; MetaCyc RXN-8550; BRENDA BR49017
2. (2E,6E)-farnesyl diphosphate = gamma-humulene + diphosphate
   enzyme: gamma-humulene synthase (EC 4.2.3.56)
   note: natural substrates
   ids: KEGG R08540; MetaCyc RXN-8541; SABIO-RK 15508; BRENDA BR49427
3. (2E,6E)-farnesyl diphosphate = (-)-beta-caryophyllene + diphosphate
   enzyme: (-)-beta-caryophyllene synthase (EC 4.2.3.57) [Arabidopsis thaliana TPS21]; (+)-beta-caryophyllene synthase (EC 4.2.3.89)
   note: natural substrates
   ids: KEGG R08541; MetaCyc RXN-8414; BRENDA BR49428
4. (2E,6E)-farnesyl diphosphate = longifolene + diphosphate
   enzyme: longifolene synthase (EC 4.2.3.58)
   note: natural substrates
   ids: KEGG R08542; MetaCyc RXN-8540; BRENDA BR49429
5. (2E,6E)-farnesyl diphosphate = (+)-delta-selinene + diphosphate
   enzyme: (+)-delta-selinene synthase (EC 4.2.3.76)
   note: natural substrates
   ids: MetaCyc RXN-8566; BRENDA BR49646
6. (2E,6E)-farnesyl diphosphate = alpha-longipinene + diphosphate
   enzyme: alpha-longipinene synthase (EC 4.2.3.80)
   note: natural substrates
   ids: MetaCyc RXN-8572; BRENDA BR50359
Gene names in square brackets are Swiss-Prot proteins with that EC number.